G00143 (cpd29777) in ModelSEED biochemistry

Formed in:
- UDP-N-acetylglucosamine + Phosphatidylinositol <=> UDP + G00143 (rxn31282, EC 2.4.1.198)
Consumed in:
- H2O + G00143 <=> Acetate + G00144 (rxn34310)